MNXR172838: 4-hydroxy-tetrahydrodipicolinate reductase

Reaction: 3-Acetylpyridine adenine dinucleotide phosphate (MNXM166121) + (S)-2,3,4,5-tetrahydrodipicolinate (MNXM480) = Reduced 3-acetylpyridine adenine dinucleotide phosphate (MNXM168984) + (S)-2,3-dihydrodipicolinate (MNXM807)
Not balanced or not checked.
EC numbers: 1.17.1.8 (4-hydroxy-tetrahydrodipicolinate reductase)

The same reaction in each source database:
- SABIO-RK 15054: H+ + L-2,3-Dihydrodipicolinate + Reduced 3-acetylpyridine adenine dinucleotide phosphate = 2,3,4,5-Tetrahydrodipicolinate + 3-Acetylpyridine adenine dinucleotide phosphate
